Organism: Pseudomonas aeruginosa PAO1
Source: PAMDB

Proteins
dTDP-glucose 4,6-dehydratase 1 (rfbB, PA5161)

Metabolites
4,6-Dideoxy-4-oxo-dTDP-D-glucose; Water; dTDP-D-Glucose

Pathway: Biosynthesis of vancomycin group antibiotics (pae01055)